MNXR150546: prostamide/prostaglandin F2alpha synthase

Reaction: prostaglandin F2alpha + an oxidized thioredoxin = prostaglandin H2 + a reduced thioredoxin
Mass and charge balanced.
Compounds:
- prostaglandin F2alpha (MNXM1364070; chebi:57404), C20H33O5, charge -1, SMILES CCCCC[C@H](O)/C=C/[C@@H]1[C@@H](C/C=C\CCCC(=O)[O-])[C@@H](O)C[C@H]1O
- an oxidized thioredoxin (MNXM729078; metacycM:Ox-Thioredoxin), C10H12N4O4S2*4, charge 0, SMILES [*]NC1CSSCC(C([*])=O)NC(=O)C([*])NC(=O)C([*])NC1=O
- prostaglandin H2 (MNXM730289; chebi:57405), C20H31O5, charge -1, SMILES CCCCC[C@H](O)/C=C/[C@@H]1[C@@H](C/C=C\CCCC(=O)[O-])[C@@H]2C[C@H]1OO2
- a reduced thioredoxin (MNXM741335; metacycM:Red-Thioredoxin), C10H14N4O4S2*4, charge 0, SMILES [*]NC(CS)C(=O)NC([*])C(=O)NC([*])C(=O)NC(CS)C([*])=O
EC numbers: 1.11.1.20 (prostamide/prostaglandin F2alpha synthase)

The same reaction in each source database:
- MetaCyc RXN-12122: prostaglandin H2 + a reduced thioredoxin => prostaglandin F2alpha + an oxidized thioredoxin
